1-(4-(4-(3,3-dibutyl-7-(dimethylamino)-2,3,4,5-tetrahydro-4-hydroxy-1,1-dioxido-1-benzothiepin-5-yl)phenoxy)butyl)-4-aza-1-azoniabicyclo(2.2.2)octane
Oryctolagus cuniculus, Comparative Toxicogenomics Database, MeSH C466800

1-(4-(4-(3,3-dibutyl-7-(dimethylamino)-2,3,4,5-tetrahydro-4-hydroxy-1,1-dioxido-1-benzothiepin-5-yl)phenoxy)butyl)-4-aza-1-azoniabicyclo(2.2.2)octane results in decreased expression of mRNA:
- ABCB11, NR0B2 (PMID 15254889)

1-(4-(4-(3,3-dibutyl-7-(dimethylamino)-2,3,4,5-tetrahydro-4-hydroxy-1,1-dioxido-1-benzothiepin-5-yl)phenoxy)butyl)-4-aza-1-azoniabicyclo(2.2.2)octane results in increased expression of mRNA:
- CYP7A1, SLC10A2 (PMID 15254889)

1-(4-(4-(3,3-dibutyl-7-(dimethylamino)-2,3,4,5-tetrahydro-4-hydroxy-1,1-dioxido-1-benzothiepin-5-yl)phenoxy)butyl)-4-aza-1-azoniabicyclo(2.2.2)octane results in increased activity of protein:
- CYP7A1 (PMID 15254889)

1-(4-(4-(3,3-dibutyl-7-(dimethylamino)-2,3,4,5-tetrahydro-4-hydroxy-1,1-dioxido-1-benzothiepin-5-yl)phenoxy)butyl)-4-aza-1-azoniabicyclo(2.2.2)octane results in decreased activity of protein:
- NR1H4 (PMID 15254889)
